Organism: Mus musculus

Receptors in cell-cell communication lists:
Slc13a5 (Na(+)/citrate cotransporter): listed by MEBOCOST; metabolite transporter; PMID 31882442

Ligand: Fumaric acid